DUMP biosynthesis in Pyrobaculum neutrophilum (strain DSM 2338 / JCM 9278 / NBRC 100436 / V24Sta) (Thermoproteus neutrophilus)

Class: Pyrimidine metabolism

Sub-pathway: dUMP from dCTP (dUTP route)
Step 1 of 2: dCTP deaminase, gene dcd (Tneu_1293), UniProt B1Y8Z1, EC 3.5.4.13
  dCTP + H2O + H(+) = dUTP + NH4(+) [RHEA:22680]
  Function: Catalyzes the deamination of dCTP to dUTP.
  Evidence for the pathway: by sequence model
